Pathway figure: IL-8 promotes inflammatory mediators and stimulates activation of p38 MAPK/ERK-NFKB pathway and reduction of JNK in HNSCC
Paper: IL-8 promotes inflammatory mediators and stimulates activation of p38 MAPK/ERK-NF-κB pathway and reduction of JNK in HNSCC. Leong-Perng Chan, et al. Oncotarget. 2017 Aug 22;8(34):56375-56388. PMC5593568, F7
Text mining of the figure suggests these Homo sapiens genes: CXCR1, CXCR2, NOD1

Caption: Our previous report established that IL-8 promotes HNSCC progression along CXCR1/2-mediated NOD1/RIP2 signaling pathway. This study reveals that IL-8 promotes inflammatory mediators and stimulates both activation of p38 MAPK/ERK-NF-κB pathway and reduction of JNK level in HNSCC progression and migration. Two instances of IL-8-mediated mechanical signaling in HNSCC cells are schematically depicted. Results in this figure can be utilized to develop biomarkers and targets in HNSCC and to provide a basis for early diagnosis and treatment.
